Ralaniten (USAN/INN)
KEGG drug D11184

## Properties
* Formula: C21H27ClO5
* Exact mass: 394.1547
* Mol weight: 394.89

## Efficacy
* Antineoplastic, Antiandrogen

## Targets
* NR3C4 (AR)

## Pathways of the targets
* Pathways in cancer (hsa05200)

## Classification
* Target-based classification of drugs > Nuclear receptors > Estrogen like receptors > 3-Ketosteroid receptor > NR3C4 (AR)

## Comment
* Prostate cancer therapeutic
* Chemical structure group: DG02945

## Cross-references
* CAS: 1203490-23-6
* PubChem: 384585164
